EC 3.7.1.8: 2,6-dioxo-6-phenylhexa-3-enoate hydrolase (BRENDA) (part 2 of 3)
Reaction: 2,6-dioxo-6-phenylhexa-3-enoate + H2O = benzoate + 2-oxopent-4-enoate

kcat:
- in the steady-state hydrolysis of HOPDA, kcat/Km values are independent of methanol concentration, while both kcat and Km values increase with methanol concentration, stopped-flow spectrophotometry and steady-state kinetics, overview; Paraburkholderia xenovorans [Ruzzini 2012a]
- values between 0.88 and 5.85 s-1 for processing of the 6-acryl-2-hydroxy-6-ketohexa-2,4-dienoic acid substrates; Pseudomonas sp. [Speare 2004]
- 0.00059 s-1 for (2E,4Z)-4-chloro-2-hydroxy-6-oxo-6-phenylhexa-2,4-dienoic acid; Burkholderia cepacia [Seah 2000]
- 0.0009 s-1 for ethyl-2-acetoxy-6-keto-6-phenylhexa-2,4-dienoate (mutant S112A); Paraburkholderia xenovorans [Li 2006a]
- 0.0016 s-1 for ethyl-2-acetoxy-6-keto-6-phenylhexa-2,4-dienoate (mutant H265A); Paraburkholderia xenovorans [Li 2006a]
- 0.0055 s-1 for (2E,4Z)-2,4-dihydroxy-6-oxo-6-phenylhexa-2,4-dienoic acid; Burkholderia cepacia [Seah 2000]
- 0.0089 s-1 for (2Z,4E)-3-chloro-2-hydroxy-6-oxo-6-phenylhexa-2,4-dienoic acid; Burkholderia cepacia [Seah 2000]
- 0.009 s-1 for meta-ring fission intermediate (R188K); Paraburkholderia xenovorans [Li 2006b]
- 0.016 s-1 for meta-ring fission intermediate (R188Q); Paraburkholderia xenovorans [Li 2006b]
- 0.0172 s-1 for (2Z,4E)-3-chloro-2-hydroxy-6-oxo-6-phenylhexa-2,4-dienoic acid; Rhodococcus globerulus [Seah 2001]
- 0.028 s-1 for ethyl-2-acetoxy-6-keto-6-phenylhexa-2,4-dienoate (mutant D237N); Paraburkholderia xenovorans [Li 2006a]
- 0.036 s-1 for ethyl-2-acetoxy-6-keto-6-phenylhexa-2,4-dienoate (mutant H114A); Escherichia coli [Li 2006a]
- 0.066 s-1 for 2-Hydroxy-6-oxo-6-phenylhexa-2,4-dienoic acid (pH 7.5, 25°C); Mycobacterium tuberculosis [Lack 2010]
- 0.08 s-1 for meta-ring fission intermediate (N109H); Escherichia coli [Li 2006b]
- 0.1 s-1 for meta-ring fission intermediate (R188Q); Escherichia coli [Li 2006b]
- 0.13 s-1 for 2,6-dioxo-6-phenylhexa-3-enoate (pH 7.0, 25°C, mutant M148P); Dyella ginsengisoli [Zhou 2013]
- 0.13 s-1 for meta-ring fission intermediate (N109A); Escherichia coli [Li 2006b]
- 0.26 s-1 for meta-ring fission intermediate (F173D); Escherichia coli [Li 2006b]
- 0.27 s-1 for 2-Hydroxy-6-oxo-6-phenylhexa-2,4-dienoic acid (S112C mutant at 25°C); Paraburkholderia xenovorans [Horsman 2006]
- 0.33 s-1 for 8-(2-chlorophenyl)-2-hydroxy-5-methyl-6-oxoocta-2,4-dienoic acid (pH 7.5, 25°C); Mycobacterium tuberculosis [Lack 2010]
- 0.74 s-1 for meta-ring fission intermediate (R188K); Escherichia coli [Li 2006b]
- 0.86 s-1 for 2,6-dioxo-6-phenylhexa-3-enoate (pH 7.0, 25°C, mutant M148R); Dyella ginsengisoli [Zhou 2013]
- 0.98 s-1 for 2-Hydroxy-6-oxo-6-phenylhexa-2,4-dienoic acid (wild-type at 3.2°C); Paraburkholderia xenovorans [Horsman 2006]
- 1.03 s-1 for (2E,4Z)-5-chloro-2-hydroxy-6-oxo-6-phenylhexa-2,4-dienoic acid; Rhodococcus globerulus [Seah 2001]
- 1.11 s-1 for 2-hydroxy-6-oxo-6-phenylhexa-2,4-dienoate (at 60°C); Bacillus sp. (in: Bacteria) [Mukerjee-Dhar 2005]
- 1.5 s-1 for 2,6-dioxo-6-phenylhexa-3-enoate (pH 7.0, 25°C, mutant M148S); Dyella ginsengisoli [Zhou 2013]
- 1.5 s-1 for 2,6-dioxo-6-phenylhexa-3-enoate (pH 7.0, 25°C, mutant M148Y); Dyella ginsengisoli [Zhou 2013]
- 1.53 s-1 for (2E,4Z)-5-chloro-2-hydroxy-6-oxo-6-phenylhexa-2,4-dienoic acid; Burkholderia cepacia [Seah 2000]
- 1.74 s-1 for (2E,4E)-6-(2-chlorophenyl)-2-hydroxy-6-oxohexa-2,4-dienoic acid; Rhodococcus globerulus [Seah 2001]
- 11.2 s-1 for (2E,4E)-6-(3,5-chlorophenyl)-2-hydroxy-6-oxohexa-2,4-dienoic acid; Rhodococcus globerulus [Seah 2001]
- 11.61 s-1 for 2-hydroxy-6-oxo-6-(2-hydroxyphenyl)-hexa-2,4-dienoate (pH 7.0, 30°C); Arthrobacter sp. YC-RL1 [Jia 2019]
- 12 s-1 for meta-ring fission intermediate (C261A); Escherichia coli [Li 2006b]
- 1300 s-1 for 2-hydroxy-6-oxo-6-(2-aminophenyl)hexa-2,4-dienoic acid; Pseudomonas sp. [Riddle 2003]
- 15.3 s-1 for (2E,4E)-6-(3-chlorophenyl)-2-hydroxy-6-oxohexa-2,4-dienoic acid; Rhodococcus globerulus [Seah 2001]
- 2-8 s-1 for 2-Hydroxy-6-oxo-6-phenylhexa-2,4-dienoic acid (pH 7.5, 25°C, recombinant wild-type BphD, with 12940 mM methanol); Paraburkholderia xenovorans [Ruzzini 2012a]
- 2-8 s-1 for meta-ring fission intermediate (wild-type); Escherichia coli [Li 2006b]
- 2.1 s-1 for (2E,4E)-6-(2-chlorophenyl)-2-hydroxy-6-oxohexa-2,4-dienoic acid; Burkholderia cepacia [Seah 2000]
- 2.4 s-1 for 2,6-dioxo-6-phenylhexa-3-enoate (pH 7.0, 25°C, mutant M148K); Dyella ginsengisoli [Zhou 2013]
- 2.5 s-1 for 2,6-dioxo-6-phenylhexa-3-enoate (pH 7.0, 25°C, mutant M148C); Dyella ginsengisoli [Zhou 2013]
- 2.6 s-1 for 2,6-dioxo-6-phenylhexa-3-enoate (pH 7.0, 25°C, mutant M148H); Dyella ginsengisoli [Zhou 2013]
- 26 s-1 for 2-Hydroxy-6-oxo-6-phenylhexa-2,4-dienoic acid (pH 7.5, 25°C, recombinant wild-type BphD, with 494 mM methanol); Paraburkholderia xenovorans [Ruzzini 2012a]
- 29 s-1 for (2E,4E)-6-(3,4-dichlorophenyl)-2-hydroxy-6-oxohexa-2,4-dienoic acid; Rhodococcus globerulus [Seah 2001]
- 3.1 s-1 for 2,6-dioxo-6-phenylhexa-3-enoate (pH 7.0, 25°C, mutant M148L); Dyella ginsengisoli [Zhou 2013]
- 3.13 s-1 for (2E,4E)-2-hydroxy-6-(4-chlorophenyl)-6-oxohexa-2,4-dienoic acid; Burkholderia cepacia [Seah 2000]
- 3.9 s-1 for (2E,4E)-6-(3-chlorophenyl)-2-hydroxy-6-oxohexa-2,4-dienoic acid; Burkholderia cepacia [Seah 2000]
- 33.7 s-1 for (2E,4E)-2-hydroxy-6-(4-chlorophenyl)-6-oxohexa-2,4-dienoic acid; Rhodococcus globerulus [Seah 2001]
- 4.1 s-1 for 2,6-dioxo-6-phenylhexa-3-enoate (pH 7.0, 25°C, mutant M148E); Dyella ginsengisoli [Zhou 2013]
- 4.18 s-1 for (2E,4E)-2-hydroxy-6-oxo-6-phenylhexa-2,4-dienoic acid (not chlorinated); Burkholderia cepacia [Seah 2000]
- 4.5 s-1 for 2,6-dioxo-6-phenylhexa-3-enoate (pH 7.0, 25°C, mutant M148D); Dyella ginsengisoli [Zhou 2013]
- 4.8 s-1 for 2,6-dioxo-6-phenylhexa-3-enoate (pH 7.0, 25°C, mutant M148V); Dyella ginsengisoli [Zhou 2013]
- 5.7 s-1 for 2,6-dioxo-6-phenylhexa-3-enoate (pH 7.0, 25°C, mutant M148W); Dyella ginsengisoli [Zhou 2013]
- 6.3 s-1 for 4-nitrophenyl benzoate (pH 7.5, 25°C); Paraburkholderia xenovorans [Ruzzini 2012a]
- 6.5 s-1 for 2,6-dioxo-6-phenylhexa-3-enoate (pH 7.0, 25°C, mutant M148T); Dyella ginsengisoli [Zhou 2013]
- 6.5 s-1 for 2-Hydroxy-6-oxo-6-phenylhexa-2,4-dienoic acid (pH 7.5, 25°C, recombinant wild-type BphD, without methanol); Paraburkholderia xenovorans [Ruzzini 2012a]
- 6.5 s-1 for 2-Hydroxy-6-oxo-6-phenylhexa-2,4-dienoic acid (wild-type at 25°C); Paraburkholderia xenovorans [Horsman 2006]
- 6.5 s-1 for ethyl-2-acetoxy-6-keto-6-phenylhexa-2,4-dienoate (His6-BphD); Paraburkholderia xenovorans [Li 2006a]
- 6.5 s-1 for meta-ring fission intermediate (wild-type); Paraburkholderia xenovorans [Li 2006b]
- 6.7 s-1 for 2,6-dioxo-6-phenylhexa-3-enoate (pH 7.0, 25°C, mutant M148N); Dyella ginsengisoli [Zhou 2013]
- 7.5 s-1 for meta-ring fission intermediate (F173G); Escherichia coli [Li 2006b]
- 7.6 s-1 for (2E,4E)-2-hydroxy-6-oxo-6-phenylhexa-2,4-dienoic acid (not chlorinated); Rhodococcus globerulus [Seah 2001]
- 8 s-1 for 2,6-dioxo-6-phenylhexa-3-enoate (pH 7.0, 25°C, mutant M148F); Dyella ginsengisoli [Zhou 2013]
- 8.4 s-1 for 2,6-dioxo-6-phenylhexa-3-enoate (pH 7.0, 25°C, mutant M148Q); Dyella ginsengisoli [Zhou 2013]
- 9.4 s-1 for 2,6-dioxo-6-phenylhexa-3-enoate (pH 7.0, 25°C, mutant M148G); Dyella ginsengisoli [Zhou 2013]
- 9.5 s-1 for 2,6-dioxo-6-phenylhexa-3-enoate (pH 7.0, 25°C, mutant M148I); Dyella ginsengisoli [Zhou 2013]
- 9.6 s-1 for 2,6-dioxo-6-phenylhexa-3-enoate (pH 7.0, 25°C, wild-type enzyme); Dyella ginsengisoli [Zhou 2013]
- 9.7 s-1 for 4,11-dicarboxy-8-hydroxy-9-methoxy-2-hydroxy-6-oxo-6-phenyl-hexa-2,4-dienoate (pH 7, 25°C); Sphingobium sp. SYK-6 [Kuatsjah 2018]
- 9.9 s-1 for 2,6-dioxo-6-phenylhexa-3-enoate (pH 7.0, 25°C, mutant M148A); Dyella ginsengisoli [Zhou 2013]

kcat/KM:
- 1.1 mM-1 s-1 for 8-(2-chlorophenyl)-2-hydroxy-5-methyl-6-oxoocta-2,4-dienoic acid (pH 7.5, 25°C); Mycobacterium tuberculosis [Lack 2010]
- 12100 mM-1 s-1 for 2,6-dioxo-6-phenylhexa-3-enoate (pH 7.0, 25°C, mutant M148W); Dyella ginsengisoli [Zhou 2013]
- 12200 mM-1 s-1 for 2,6-dioxo-6-phenylhexa-3-enoate (pH 7.0, 25°C, mutant M148I); Dyella ginsengisoli [Zhou 2013]
- 12800 mM-1 s-1 for 2,6-dioxo-6-phenylhexa-3-enoate (pH 7.0, 25°C, wild-type enzyme); Dyella ginsengisoli [Zhou 2013]
- 14 mM-1 s-1 for 2-Hydroxy-6-oxo-6-phenylhexa-2,4-dienoic acid (pH 7.5, 25°C, recombinant wild-type BphD, with 12940 mM methanol); Paraburkholderia xenovorans [Ruzzini 2012a]
- 1490 mM-1 s-1 for 2,6-dioxo-6-phenylhexa-3-enoate (pH 7.0, 25°C, mutant M148R); Dyella ginsengisoli [Zhou 2013]
- 16100 mM-1 s-1 for 2,6-dioxo-6-phenylhexa-3-enoate (pH 7.0, 25°C, mutant M148D); Dyella ginsengisoli [Zhou 2013]
- 1900 mM-1 s-1 for 2,6-dioxo-6-phenylhexa-3-enoate (pH 7.0, 25°C, mutant M148F); Dyella ginsengisoli [Zhou 2013]
- 1920 mM-1 s-1 for 2,6-dioxo-6-phenylhexa-3-enoate (pH 7.0, 25°C, mutant M148G); Dyella ginsengisoli [Zhou 2013]
- 1940 mM-1 s-1 for 2,6-dioxo-6-phenylhexa-3-enoate (pH 7.0, 25°C, mutant M148A); Dyella ginsengisoli [Zhou 2013]
- 2000 mM-1 s-1 for 2,6-dioxo-6-phenylhexa-3-enoate (pH 7.0, 25°C, mutant M148K); Dyella ginsengisoli [Zhou 2013]
- 2210 mM-1 s-1 for 2,6-dioxo-6-phenylhexa-3-enoate (pH 7.0, 25°C, mutant M148L); Dyella ginsengisoli [Zhou 2013]
- 2610 mM-1 s-1 for 2,6-dioxo-6-phenylhexa-3-enoate (pH 7.0, 25°C, mutant M148C); Dyella ginsengisoli [Zhou 2013]
- 2880 mM-1 s-1 for 2,6-dioxo-6-phenylhexa-3-enoate (pH 7.0, 25°C, mutant M148E); Dyella ginsengisoli [Zhou 2013]
- 31 mM-1 s-1 for 2-Hydroxy-6-oxo-6-phenylhexa-2,4-dienoic acid (pH 7.5, 25°C, recombinant wild-type BphD, with 494 mM methanol); Paraburkholderia xenovorans [Ruzzini 2012a]
- 32 mM-1 s-1 for 2-Hydroxy-6-oxo-6-phenylhexa-2,4-dienoic acid (pH 7.5, 25°C, recombinant wild-type BphD, without methanol); Paraburkholderia xenovorans [Ruzzini 2012a]
- 3500 mM-1 s-1 for 2,6-dioxo-6-phenylhexa-3-enoate (pH 7.0, 25°C, mutant M148S); Dyella ginsengisoli [Zhou 2013]
- 3590 mM-1 s-1 for 2,6-dioxo-6-phenylhexa-3-enoate (pH 7.0, 25°C, mutant M148H); Dyella ginsengisoli [Zhou 2013]
- 4000 mM-1 s-1 for 2,6-dioxo-6-phenylhexa-3-enoate (pH 7.0, 25°C, mutant M148V); Dyella ginsengisoli [Zhou 2013]
- 440 mM-1 s-1 for 2,6-dioxo-6-phenylhexa-3-enoate (pH 7.0, 25°C, mutant M148P); Dyella ginsengisoli [Zhou 2013]
- 4790 mM-1 s-1 for 2,6-dioxo-6-phenylhexa-3-enoate (pH 7.0, 25°C, mutant M148N); Dyella ginsengisoli [Zhou 2013]
- 6460 mM-1 s-1 for 2,6-dioxo-6-phenylhexa-3-enoate (pH 7.0, 25°C, mutant M148Q); Dyella ginsengisoli [Zhou 2013]
- 780 mM-1 s-1 for 2,6-dioxo-6-phenylhexa-3-enoate (pH 7.0, 25°C, mutant M148Y); Dyella ginsengisoli [Zhou 2013]
- 8240 mM-1 s-1 for 2,6-dioxo-6-phenylhexa-3-enoate (pH 7.0, 25°C, mutant M148T); Dyella ginsengisoli [Zhou 2013]
- 9 mM-1 s-1 for 2-Hydroxy-6-oxo-6-phenylhexa-2,4-dienoic acid (pH 7.5, 25°C); Mycobacterium tuberculosis [Lack 2010]

Specific activity:
- 1.34 µmol/min/mg (at 60°C); Bacillus sp. (in: Bacteria) [Mukerjee-Dhar 2005]
- 13.2 µmol/min/mg (purified enzyme); Rhodococcus globerulus [Seah 2001]
- 2600 µmol/min/mg (in 0.05 mM 2-hydroxy-6-oxo-6-(2-aminophenyl)hexa-2,4-dienoic acid, 50 mM Tris, pH 7.5 at 25°C); Pseudomonas sp. [Riddle 2003]
- 3.6 µmol/min/mg; Pseudomonas sp. [Speare 2002]
- 51.39 µmol/min/mg; Pseudomonas cruciviae [Omori 1986]
- 6.4 µmol/min/mg (purified enzyme); Pseudomonas sp. [Speare 2004]

Function:
- energy profiles of three individual pathways along substrate-assisted acylation (Ser112-His265-Asp237 involved) and deacylation pathways; Paraburkholderia xenovorans [Li 2015]
- structure analysis of wild-type and mutant enzymes, and molecular dynamics simulations of wild-type enzyme and mutants M148R and M148W. The catalytic triad residues of enzyme BphD are Ser112, Asp237, and His265. The most stable salt bridge between subunits of BphD wild-type and BphD mutant M148P is Glu434-Arg719, which has 58% and 85% occupied percentages in each trajectory, respectively; Dyella ginsengisoli [Zhou 2013]
- evolution (BphD belongs to meta-cleavage product (MCP) hydrolases which possesses an alpha/beta-hydrolase fold and utilizes a Ser-His-Asp triad during catalysis); Paraburkholderia xenovorans [Li 2015]
- evolution (meta-cleavage product (MCP) hydrolases are members of the alpha/beta-hydrolase superfamily that utilize a Ser-His-Asp triad to catalyze the hydrolysis of a C?C bond); Paraburkholderia xenovorans [Ruzzini 2012b]
- evolution (the enzyme belongs to the alpha/beta-hydrolase superfamily); Paraburkholderia xenovorans, Rhodococcus sp. [Siirola 2013]
- malfunction (rapid acylation of the H265Q variant during C-C bond cleavage suggests that the serinate forms via a substrate-assisted mechanism in the reaction); Paraburkholderia xenovorans [Ruzzini 2012a]
- metabolism (BphD is a meta-cleavage product (MCP) hydrolase which catalyzes C-C bond fission in the aerobic catabolism of aromatic compounds by bacteria utilizing a Ser-His-Asp triad to catalyze hydrolysis via an acyl-enzyme intermediate); Paraburkholderia xenovorans [Ruzzini 2012a]
- metabolism (BphD is the MCP hydrolase from the biphenyl degradation pathway and hydrolyzes 2-hydroxy-6-oxo-6-phenylhexa-2,4-dienoic acid (HOPDA) to 2-hydroxypenta-2,4-dienoic acid (HPD) and benzoate); Paraburkholderia xenovorans [Ruzzini 2012b]
- metabolism (enzyme is involved in metabolism of 2,2'-dihydroxybiphenyl); Pseudomonas sp. [Kohler 1993]
- metabolism (meta-cleavage product hydrolase BphD is the fourth enzyme of the biphenyl catabolic pathway); Paraburkholderia xenovorans [Li 2015]
- metabolism (the enzyme is involved in the biodegradation of biphenyl); Arthrobacter sp. YC-RL1 [Jia 2019]
- physiological function (the enzyme catalyse the hydrolysis of vinylogous 1,5-diketone meta-cleavage products generated during the biodegradation of various aromatic compounds); Paraburkholderia xenovorans, Rhodococcus sp. [Siirola 2013]
- physiological function (the enzyme is involved in the catabolism of 2,2'-dihydroxy-3,3'-dimethoxy-5,5'-dicarboxybiphenyl, a lignin-derived biphenyl); Sphingobium sp. SYK-6 [Kuatsjah 2018]
- physiological function (the enzyme is involved in the intracellular survival of pathogen Mycobacterium tuberculosis); Mycobacterium tuberculosis [Lack 2010]

Variants:
- C261A (2fold decreased turnover rate, Cys-261 seems to be not involved in catalysis); Escherichia coli [Li 2006b]
- D237N (reduced activity); Paraburkholderia xenovorans [Li 2006a]
- D247A (mutant enzyme retains 29.93% enzyme activity); Arthrobacter sp. YC-RL1 [Jia 2019]
- F173D (1.5fold increased Km value, 100fold decreased turnover rate); Escherichia coli [Li 2006b]
- F173G (8fold increased Km value, 3.5fold decreased turnover rate); Escherichia coli [Li 2006b]
- H114A (reduced activity, is able to accept the 6-phenyl-containing substrate, on a shorter time scale); Escherichia coli [Li 2006a]
- H263A (overal structure similar, but asymmetry of the enzyme dimer more pronounced than for the native enzyme); Escherichia coli [Li 2006b]
- H265A (reduced activity); Paraburkholderia xenovorans [Li 2006a]
- H265A (site-directed mutagenesis, the mutant shows highly reduced activity compared to the wild-type enzyme); Paraburkholderia xenovorans [Ruzzini 2012a]
- H265Q (site-directed mutagenesis, the mutant shows highly reduced activity compared to the wild-type enzyme and does not show formation of the carbanion catalytic intermediate in contrast to the wild-type enzyme); Paraburkholderia xenovorans [Ruzzini 2012b]
- H265Q (site-directed mutagenesis, the mutant shows highly reduced activity compared to the wild-type enzyme, rapid acylation of the variant during C-C bond cleavage suggesting that the serinate forms via a substrate-assisted mechanism in the reaction); Paraburkholderia xenovorans [Ruzzini 2012a]
- H275A (mutant enzyme retains 10.25% enzyme activity); Arthrobacter sp. YC-RL1 [Jia 2019]
- M148A (site-directed mutagenesis of the non-active-site residue); Dyella ginsengisoli [Zhou 2013]
- M148C (site-directed mutagenesis of the non-active-site residue); Dyella ginsengisoli [Zhou 2013]
- M148D (site-directed mutagenesis of the non-active-site residue); Dyella ginsengisoli [Zhou 2013]
- M148E (site-directed mutagenesis of the non-active-site residue); Dyella ginsengisoli [Zhou 2013]
- M148F (site-directed mutagenesis of the non-active-site residue); Dyella ginsengisoli [Zhou 2013]
- M148G (site-directed mutagenesis of the non-active-site residue); Dyella ginsengisoli [Zhou 2013]
- M148H (site-directed mutagenesis of the non-active-site residue); Dyella ginsengisoli [Zhou 2013]
- M148I (site-directed mutagenesis of the non-active-site residue); Dyella ginsengisoli [Zhou 2013]
- M148K (site-directed mutagenesis of the non-active-site residue); Dyella ginsengisoli [Zhou 2013]
- M148L (site-directed mutagenesis of the non-active-site residue); Dyella ginsengisoli [Zhou 2013]
- M148N (site-directed mutagenesis of the non-active-site residue); Dyella ginsengisoli [Zhou 2013]
- M148P (site-directed mutagenesis of the non-active-site residue); Dyella ginsengisoli [Zhou 2013]
- M148Q (site-directed mutagenesis of the non-active-site residue); Dyella ginsengisoli [Zhou 2013]
- M148R (site-directed mutagenesis of the non-active-site residue); Dyella ginsengisoli [Zhou 2013]
- M148S (site-directed mutagenesis of the non-active-site residue); Dyella ginsengisoli [Zhou 2013]
- M148T (site-directed mutagenesis of the non-active-site residue); Dyella ginsengisoli [Zhou 2013]
- M148V (site-directed mutagenesis of the non-active-site residue); Dyella ginsengisoli [Zhou 2013]
- M148W (site-directed mutagenesis of the non-active-site residue); Dyella ginsengisoli [Zhou 2013]
- M148Y (site-directed mutagenesis of the non-active-site residue); Dyella ginsengisoli [Zhou 2013]
- N109A (similar Km value as wild-type, 200fold decreased turnover rate); Escherichia coli [Li 2006b]
- N109H (similar Km value as wild-type, 350fold decreased turnover rate); Escherichia coli [Li 2006b]
- R188K (5fold increased Km value,35fold decreased turnover rate); Escherichia coli [Li 2006b]
- R188Q (first step of enzyme reaction, keto-enol tautomerization, becomes rate-limiting, 11fold increased Km value, 300fold decreased turnover rate); Escherichia coli [Li 2006b]
- R190K (similar Km value as wild-type, 700fold decreased turnover rate); Paraburkholderia xenovorans [Li 2006b]
- R190Q (14fold increased Km value, 400fold decreased turnover rate); Paraburkholderia xenovorans [Li 2006b]
- S112A (inactive enzyme); Comamonas testosteroni [Ahmad 1995]
- S112A (reduced activity); Paraburkholderia xenovorans [Li 2006a]
- S112A (site-directed mutagenesis, the mutant shows highly reduced activity compared to the wild-type enzyme); Paraburkholderia xenovorans [Ruzzini 2012a]
- S112A/H265Q (site-directed mutagenesis, the mutant shows highly reduced activity compared to the wild-type enzyme); Paraburkholderia xenovorans [Ruzzini 2012b]
- S112C (lower enzyme activity); Paraburkholderia xenovorans [Horsman 2006]
- S114A (active site HsaD mutant, catalytically impaired and binds 4,5-9,10-diseco-3-hydroxy-5,9,17-trioxoandrosta-1(10),2-diene-4-oic acid with an altered dissociation constant compared to the wild-type enzyme); Mycobacterium tuberculosis [Lack 2010]
- S114A (ca. 40fold reduction in activity for the His tagged mutant hydrolase relative to similar lysates of His-tagged native CarC); Pseudomonas sp. [Riddle 2003]
- S115A (mutant enzyme retains 28.92% enzyme activity); Arthrobacter sp. YC-RL1 [Jia 2019]
- W264G (16fold increased Km value, 10fold decreased turnover rate); Escherichia coli [Li 2006b]

Subunits:
- x * 29000, SDS-PAGE of mercaptoethanol denatured enzyme; Pseudomonas cruciviae [Omori 1986]
- x * 32000, recombinant His-tagged enzyme, SDS-PAGE; Dyella ginsengisoli [Zhou 2013]
- x * 33000, SDS-PAGE; Bacillus sp. (in: Bacteria) [Mukerjee-Dhar 2005]
- homodimer (2 * 32231, native enzyme, predicted from peptide sequence); Pseudomonas sp. [Riddle 2003]
- monomer (1 * 29000, isoenzyme H2, SDS-PAGE); Sphingomonas sp. [Buenz 1993]
- monomer (1 * 31000, isoenzyme H1, SDS-PAGE); Sphingomonas sp. [Buenz 1993]
- octamer (crystal structure); Rhodococcus sp. [Nandhagopal 2001]

Molecular weight:
- 160000 Da (gel filtration); Pseudomonas cruciviae [Omori 1986]
- 29000 Da (1 * 29000, isoenzyme H2, SDS-PAGE); Sphingomonas sp. [Buenz 1993]
- 29000 Da (x * 29000, SDS-PAGE of mercaptoethanol denatured enzyme); Pseudomonas cruciviae [Omori 1986]
- 31000 Da (1 * 31000, isoenzyme H1, SDS-PAGE); Sphingomonas sp. [Buenz 1993]
- 32000 Da (x * 32000, recombinant His-tagged enzyme, SDS-PAGE); Dyella ginsengisoli [Zhou 2013]
- 32231 Da (2 * 32231, native enzyme, predicted from peptide sequence); Pseudomonas sp. [Riddle 2003]
- 32580 Da (by HPLC-ESMS analysis); Rhodococcus globerulus [Seah 2001]
- 33000 Da (x * 33000, SDS-PAGE); Bacillus sp. (in: Bacteria) [Mukerjee-Dhar 2005]
- 37000-40000 Da (isoenzyme H1, gel filtration, non-denaturing PAGE); Sphingomonas sp. [Buenz 1993]
- 41000-48000 Da (isoenzyme H2, gel filtration, non-denaturing PAGE); Sphingomonas sp. [Buenz 1993]
- 55000 Da (gel filtration); Pseudomonas sp. [Riddle 2003]

pH optimum:
- 7; Pseudomonas sp., Arthrobacter sp. YC-RL1 [Riddle 2003, Jia 2019]
- 7 (assay at); Dyella ginsengisoli [Zhou 2013]
- 7.4; Pseudomonas cruciviae [Omori 1986]
- 7.5 (assay at); Mycobacterium tuberculosis, Paraburkholderia xenovorans [Lack 2010, Ruzzini 2012a]

pH range:
- 5-10 (pH 5.0: about 65% of maximal activity, pH 9.0: about 85% of maximal activity, pH 10.0: about 35 % of maximal activity); Arthrobacter sp. YC-RL1 [Jia 2019]
- 6.5-10.5; Pseudomonas sp. [Riddle 2003]
- 6.5-8.7 (pH 6.5: about 65% of maximal activity, pH 8.7: about 25% of maximal activity); Pseudomonas cruciviae [Omori 1986]

Temperature optimum:
- 20-25 °C (assay at); Dyella ginsengisoli [Zhou 2013]
- 25 °C (assay at); Mycobacterium tuberculosis, Paraburkholderia xenovorans [Lack 2010, Ruzzini 2012a]
- 45-50 °C; Arthrobacter sp. YC-RL1 [Jia 2019]
- 58 °C; Pseudomonas sp. [Riddle 2003]
- 85 °C; Bacillus sp. (in: Bacteria) [Mukerjee-Dhar 2005]

Temperature range:
- 15-55 °C (15°C: about 45% of maximal activity, 55°C: about 70% of maximal activity); Arthrobacter sp. YC-RL1 [Jia 2019]
- 30-85 °C; Bacillus sp. (in: Bacteria) [Mukerjee-Dhar 2005]

pH stability:
- 5-9 (more than 60% of the activity is retained after incubation at pH 5.0-9.0 at 30°C for 10 min); Arthrobacter sp. YC-RL1 [Jia 2019]
- 9-11 (25°C, 6 h, stable); Pseudomonas cruciviae [Omori 1986]

Thermal stability:
- 20 °C (1 h, stable); Pseudomonas cruciviae [Omori 1986]
- 40 °C (1 h, the enzyme retains more than 60% residual activity); Arthrobacter sp. YC-RL1 [Jia 2019]
- 60 °C (1 h, the enzyme retains less than 60% residual activity); Arthrobacter sp. YC-RL1 [Jia 2019]
- 60 °C (pH 7.4, 5 min, 75% loss of activity); Pseudomonas cruciviae [Omori 1986]

Storage:
- -20°C or -70°C, buffer containing 30% glycerol, stable for 1 week; Sphingomonas sp. [Buenz 1993]
- -80°C, 12 months; Rhodococcus globerulus [Seah 2001]
- 4°C, 48 h, 10% loss of isoenzyme H1 activity, 20% loss of isoenzyme H2 activity; Sphingomonas sp. [Buenz 1993]
- 4°C, pH 7.4, 10% loss of activity after 1 month; Pseudomonas cruciviae [Omori 1986]

Crystal structure:
- at 2.4 A resolution, active-site residues are Ser110, Asp235 and His263, situated inside the cavity between the core and the lid domains, this substrate binding pocket has a hydrophobic and hydrophilic region; Rhodococcus sp. [Nandhagopal 2001]
- BphD H265Q and S112A/H265Q mutants in complex with substrate 2-hydroxy-6-oxo-6-phenylhexa-2,4-dienoic acid, sitting drop vapour diffusion method, 0.001 ml of protein solution containing 4 mg/ml protein in 20 mM HEPES, pH 7.5, 20°C, 9 days, is mixed with 0.001 ml of reservoir solution containing 2.4 M malonate at pH 6.0-7.0, X-ray diffraction structure determination and analysis at 1.3 A and 1.9 A resolutions, respectively; Paraburkholderia xenovorans [Ruzzini 2012b]
- enzyme structure determination and analysis, PDB ID 1C4X; Rhodococcus sp. [Siirola 2013]
- enzyme structure determination and analysis, PDB IDs 2OG1, 2PU5, 2RI6, 2PU7, 2PUH and 2PUJ; Paraburkholderia xenovorans [Siirola 2013]
- H263 mutant by hanging drop vapor diffusion, to 2 A resolution; Escherichia coli [Li 2006b]
- mutant S114A in complex with 2-hydroxy-6-oxo-6-phenylhexa-2,4-dienoic acid, 8-(2-chlorophenyl)-2-hydroxy-5-methyl-6-oxoocta-2,4-dienoic acid, or 4,5-9,10-diseco-3-hydroxy-5,9,17-trioxoandrosta-1(10),2-diene-4-oic acid, sitting drop vapor diffusion, 0.001 ml of 8 mg/ml protein solution is mixed with 0.001 ml of precipitant solution containing 200 mM KSCN, 24% PEG 3350, and 100 mM bis-tris propane, pH 7.0, soaking of S114A crystals in 0.01 ml of precipitant solution supplemented with 15 mM of each ligand for 30-60 min, X-ray diffractin structure determination and analysis at 1.8-2.1 A resolution, molecular replacement; Mycobacterium tuberculosis [Lack 2010]
- S112A and H265Q mutants crystal structure analysis, PDB IDs 2PUH and 3V1N, modeling; Paraburkholderia xenovorans [Li 2015]
- wild-type, the S112C variant and S112C incubated with 2-hydroxy-6-oxo-6-phenylhexa-2,4-dienoic acid by hanging drop vapor diffusion method at 20°C, to 1.6 A resolution, interaction between conserved active side residues and dienoate moiety of the substrate, the residue His265 is hydrogen-bonded to the 2-hydroxy/oxo substituent of the substrate, consistent with a role in catalyzing ketonization; Paraburkholderia xenovorans [Horsman 2006]

Cloning:
- BphD mutants expressed in a pET-14b vector as an N-terminal His6 fusion protein; Paraburkholderia xenovorans [Li 2006b]
- expression from pBUPH2 in Escherichia coli MV1184; Bacillus sp. (in: Bacteria) [Mukerjee-Dhar 2005]
- expression in Escherichia coli; Comamonas testosteroni, Pseudomonas sp. [Ahmad 1995, Riddle 2003]
- expression in Escherichia coli HB101; Pseudomonas sp. [Lim 2000]
- gene bphD, DNA and amino acid sequence determination and analysis, recombinant expression of His-tagged wild-type and mutant enzymes in Escherichia coli strain BL21(DE3); Dyella ginsengisoli [Zhou 2013]
- gene bphD, expression of wild-type and mutant BphDs; Paraburkholderia xenovorans [Ruzzini 2012b]
- heterologously expressed in Escherichia coli BL21 (DE3); Arthrobacter sp. YC-RL1 [Jia 2019]
- into the pET-14b vector, overexpression in Escherichia coli BL21(DE3) cells; Paraburkholderia xenovorans [Li 2006a]
- overexpression in Escherichia coli; Pseudomonas sp. [Speare 2002]
- overexpression in Escherichia coli BL21(DE3)(pLysS1)/pAIA51; Pseudomonas sp. [Speare 2004]
- overexpression in Pseudomonas putida KT2442 containing vector pSS316; Rhodococcus globerulus [Seah 2001]
- overexpression of wild-type and mutant BphDs in Escherichia coli strain Rosetta(DE3)pLysS; Paraburkholderia xenovorans [Ruzzini 2012a]

References:
[Omori 1986] Omori, T.; Sugimura, K.; Ishigooka, H.; Minoda, Y. Purification and some propertiees of a 2-hydroxy-6-oxo-6-phenylhexa-2,4-dienoic acid hydrolyzing enzyme from Pseudomonas cruciviae S93 B1 involved in the degradation of biphenyl (1986), Agric. Biol. Chem., 50, 931-937.
[Buenz 1993] Buenz, P.V.; Falchetto, R.; Cook, A.M. Purification of two isofunctional hydrolases (EC 3.7.1.8) in the degradative pathway for dibenzofuran in Sphingomonas sp. strain RW1 (1993), Biodegradation, 4, 171-178.
[Ahmad 1995] Ahmad, S.; Fraser, J.; Sylvestre, M.; Larose, A.; Khan, A.; Bergeron, J.; Juteau, J.M.; Sondossi, M. Sequence of the bphD gene encoding 2-hydroxy-6-oxo-(phenylchlorophenyl) hexa-2,4-dienoic acid (HOP/cPCA) hydrolase involved in the biphenyl/polychlorinated biphenyl degradation pathway in Comamonas testosteroni: evidence suggesting involvement of Ser112 in catalytic activity (1995), Gene, 156, 69-74.
[Horsman 2006] Horsman, G.P.; Ke, J.; Dai, S.; Seah, S.Y.; Bolin, J.T.; Eltis, L.D. Kinetic and structural insight into the mechanism of BphD, a C-C bond hydrolase from the biphenyl degradation pathway (2006), Biochemistry, 45, 11071-11086.
[Li 2006a] Li, J.J.; Li, C.; Blindauer, C.A.; Bugg, T.D. Evidence for a gem-diol reaction intermediate in bacterial C-C hydrolase enzymes BphD and MhpC from 13C NMR spectroscopy (2006), Biochemistry, 45, 12461-12469.
[Li 2006b] Li, C.; Li, J.J.; Montgomery, M.G.; Wood, S.P.; Bugg, T.D. Catalytic role for arginine 188 in the C-C hydrolase catalytic mechanism for Escherichia coli MhpC and Burkholderia xenovorans LB400 BphD (2006), Biochemistry, 45, 12470-12479.
[Speare 2002] Speare, D.M.; Olf, P.; Bugg, T.D. Hammett analysis of a C-C hydrolase-catalysed reaction using synthetic 6-aryl-2-hydroxy-6-ketohexa-2,4-dienoic acid substrates (2002), Chem. Commun. (Camb. ), 2002, 2304-2305.
[Seah 2001] Seah, S.Y.; Labbe, G.; Kaschabek, S.R.; Reifenrath, F.; Reineke, W.; Eltis, L.D. Comparative specificities of two evolutionarily divergent hydrolases involved in microbial degradation of polychlorinated biphenyls (2001), J. Bacteriol., 183, 1511-1516.
[Seah 2000] Seah, S.Y.; Labbe, G.; Nerdinger, S.; Johnson, M.R.; Snieckus, V.; Eltis, L.D. Identification of a serine hydrolase as a key determinant in the microbial degradation of polychlorinated biphenyls (2000), J. Biol. Chem., 275, 15701-15708.
[Lim 2000] Lim, J.; Lee, J.; Lim, J.; Min, K.R.; Kim, C.; Kim, Y. Characterization of the pcbD gene encoding 2-hydroxy-6-oxo-6-phenylhexa-2,4-dienoate hydrolase from Pseudomonas sp. P20 (2000), J. Microbiol. Biotechnol., 10, 258-263.
[Nandhagopal 2001] Nandhagopal, N.; Yamada, A.; Hatta, T.; Masai, E.; Fukuda, M.; Mitsui, Y.; Senda, T. Crystal structure of 2-hydroxyl-6-oxo-6-phenylhexa-2,4-dienoic acid (HPDA) hydrolase (BphD enzyme) from the Rhodococcus sp. strain RHA1 of the PCB degradation pathway (2001), J. Mol. Biol., 309, 1139-1151.
[Mukerjee-Dhar 2005] Mukerjee-Dhar, G.; Shimura, M.; Miyazawa, D.; Kimbara, K.; Hatta, T. bph genes of the thermophilic PCB degrader, Bacillus sp. JF8: characterization of the divergent ring-hydroxylating dioxygenase and hydrolase genes upstream of the Mn-dependent BphC (2005), Microbiology, 151, 4139-4151.
[Speare 2004] Speare, D.M.; Fleming, S.M.; Beckett, M.N.; Li, J.J.; Bugg, T.D. Synthetic 6-aryl-2-hydroxy-6-ketohexa-2,4-dienoic acid substrates for C-C hydrolase BphD: investigation of a general base catalytic mechanism (2004), Org. Biomol. Chem., 2, 2942-2950.
[Riddle 2003] Riddle, R.R.; Gibbs, P.R.; Willson, R.C.; Benedik, M.J. Purification and properties of 2-hydroxy-6-oxo-6-(2-aminophenyl)hexa-2,4-dienoic acid hydrolase involved in microbial degradation of carbazole (2003), Protein Expr. Purif., 28, 182-189.
[Lack 2010] Lack, N.; Yam, K.; Lowe, E.; Horsman, G.; Owen, R.; Sim, E.; Eltis, L. Characterization of a carbon-carbon hydrolase from Mycobacterium tuberculosis involved in cholesterol metabolism (2010), J. Biol. Chem., 285, 434-443.
[Ruzzini 2012a] Ruzzini, A.C.; Horsman, G.P.; Eltis, L.D. The catalytic serine of MCP hydrolases is activated differently for C-O bond cleavage than for C-C bond cleavage (2012), Biochemistry, 51, 5831-5840.
[Ruzzini 2012b] Ruzzini, A.C.; Ghosh, S.; Horsman, G.P.; Foster, L.J.; Bolin, J.T.; Eltis, L.D. Identification of an acyl-enzyme intermediate in a meta-cleavage product hydrolase reveals the versatility of the catalytic triad (2012), J. Am. Chem. Soc., 134, 4615-4624.
[Kohler 1993] Kohler, H.P.; Schmid, A.; van der Maarel, M. Metabolism of 2,2'-dihydroxybiphenyl by Pseudomonas sp. strain HBP1: production and consumption of 2,2',3-trihydroxybiphenyl (1993), J. Bacteriol., 175, 1621-8.
[Siirola 2013] Siirola, E.; Frank, A.; Grogan, G.; Kroutil, W. C-C hydrolases for biocatalysis (2013), Adv. Synth. Catal., 355, 1677-1691.
[Zhou 2013] Zhou, H.; Qu, Y.; Kong, C.; Shen, E.; Wang, J.; Zhang, X.; Ma, Q.; Zhou, J. The key role of a non-active-site residue Met148 on the catalytic efficiency of meta-cleavage product hydrolase BphD (2013), Appl. Microbiol. Biotechnol., 97, 10399-10411.
[Li 2015] Li, Y.; Zhang, R.; Du, L.; Zhang, Q.; Wang, W. Insight into the catalytic mechanism of meta-cleavage product hydrolase BphD: a quantum mechanics/molecular mechanics study (2015), RSC Adv., 5, 66591-66597.
[Kuatsjah 2018] Kuatsjah, E.; Chan, A.; Hurst, T.; Snieckus, V.; Murphy, M.; Eltis, L. Metal- and serine-dependent meta-cleavage product hydrolases utilize similar nucleophile-activation strategies (2018), ACS Catal., 8, 11622-11632 .
[Jia 2019] Jia, Y.; Wang, J.; Ren, C.; Nahurira, R.; Khokhar, I.; Wang, J.; Fan, S.; Yan, Y. Identification and characterization of a meta-cleavage product hydrolase involved in biphenyl degradation from Arthrobacter sp. YC-RL1 (2019), Appl. Microbiol. Biotechnol., 103, 6825-6836 .